Organism: Paraburkholderia xenovorans (strain LB400)

Regulator: HTH-type transcriptional regulator BetI, gene betI (Bxeno_B1406), UniProt Q13NG5
  Function: Repressor involved in the biosynthesis of the osmoprotectant glycine betaine. It represses transcription of the choline transporter BetT and the genes of BetAB involved in the synthesis of glycine betaine (By similarity).

Sub-pathway: betaine aldehyde from choline (cytochrome c reductase route)
Step 1 of 1: Oxygen-dependent choline dehydrogenase, gene betA (Bxeno_B1404), UniProt Q13NG7, EC 1.1.99.1, 1.2.1.8
  choline + A = betaine aldehyde + AH2 [RHEA:17433]
  betaine aldehyde + NAD(+) + H2O = glycine betaine + NADH + 2 H(+) [RHEA:15305]
  Cofactors: FAD
  Function: Involved in the biosynthesis of the osmoprotectant glycine betaine. Catalyzes the oxidation of choline to betaine aldehyde and betaine aldehyde to glycine betaine at the same rate.
  Evidence for the pathway: by sequence model

Sub-pathway: betaine from betaine aldehyde
Step 1 of 1: Betaine aldehyde dehydrogenase, gene betB (Bxeno_B1405), UniProt Q13NG6, EC 1.2.1.8
  betaine aldehyde + NAD(+) + H2O => glycine betaine + NADH + 2 H(+) [RHEA:15305]
  Cofactors: K(+)
  Function: Involved in the biosynthesis of the osmoprotectant glycine betaine. Catalyzes the irreversible oxidation of betaine aldehyde to the corresponding acid.
  Evidence for the pathway: by sequence model

Pathway: betaine biosynthesis via choline pathway (amine and polyamine biosynthesis) in Paraburkholderia xenovorans (strain LB400).
